A KEGG ortholog group

The ortholog described above: Casjensviridae nucleoside 2-deoxyribosyltransferase
KEGG ortholog K27907
